Reaction: NADH (MNXM10) + CO2 (MNXM13) + zymosterone (MNXM733491) = 4alpha-carboxyzymosterol (MNXM739474) + NAD(+) (MNXM8)
Mass and charge balanced.
Compounds:
- NADH (MNXM10; chebi:57945), C21H27N7O14P2, charge -2, SMILES NC(=O)C1=CN([C@@H]2O[C@H](COP(=O)([O-])OP(=O)([O-])OC[C@H]3O[C@@H](N4C=NC5=C4N=CN=C5N)[C@H](O)[C@@H]3O)[C@@H](O)[C@H]2O)C=CC1
- CO2 (MNXM13; chebi:16526), CO2, charge 0, SMILES O=C=O
- zymosterone (MNXM733491; chebi:52386), C27H42O, charge 0, SMILES CC(C)=CCC[C@@H](C)[C@H]1CC[C@H]2C3=C(CC[C@]12C)[C@@]1(C)CCC(=O)C[C@@H]1CC3
- 4alpha-carboxyzymosterol (MNXM739474; chebi:143575), C28H43O3, charge -1, SMILES CC(C)=CCC[C@@H](C)[C@H]1CC[C@H]2C3=C(CC[C@]12C)[C@@]1(C)CC[C@H](O)[C@@H](C(=O)[O-])[C@@H]1CC3
- NAD(+) (MNXM8; chebi:57540), C21H26N7O14P2, charge -1, SMILES NC(=O)C1=CC=C[N+]([C@@H]2O[C@H](COP(=O)([O-])OP(=O)([O-])OC[C@H]3O[C@@H](N4C=NC5=C4N=CN=C5N)[C@H](O)[C@@H]3O)[C@@H](O)[C@H]2O)=C1

The same reaction in each source database:
- Rhea: 4alpha-carboxyzymosterol + NAD(+) = zymosterone + CO2 + NADH
- ModelSEED: NAD + 4alpha-carboxy-5alpha-cholesta-8,24-dien-3beta-ol = NADH + CO2 + 5alpha-cholesta-8,24-dien-3-one

Names: RXN66-318.c.metaexp.NAD_NADH; RXN66-318.r.metaexp.NAD_NADH; 3beta-hydroxysteroid-4alpha-carboxylate 3-dehydrogenase (decarboxylating)
EC numbers: 1.1.1.170 (3beta-hydroxysteroid-4alpha-carboxylate 3-dehydrogenase (decarboxylating))
Source identifiers: Rhea 47164, ModelSEED rxn26961, ModelSEED rxn37538
MetaNetX MNXR169003
